Organism: Homo sapiens
Source: DisGeNet, disease

Members (23):
ADIPOQ, ADORA2A, ALPK1, ATG5, ATG7, CD14, CLN6, COL2A1, CRH, EPO, IFNA2, IL10, IL4, INS, LEP, LIF, LTF, MAPT, NPY, OXT, POMC, SOD1, TSC22D3

Category: Weight decreased